Organism: Syntrophomonas wolfei subsp. wolfei (strain DSM 2245B / Goettingen)

Member: D-alanine--D-alanine ligase, gene ddl (Swol_1155), UniProt Q0AXT9, EC 6.3.2.4
  2 D-alanine + ATP = D-alanyl-D-alanine + ADP + phosphate + H(+) [RHEA:11224]
  Cofactors: Mg(2+), Mn(2+)
  Location: Cytoplasm
  Function: Cell wall formation.
  Evidence for the pathway: by sequence model
Member: UDP-N-acetylenolpyruvoylglucosamine reductase, gene murB (Swol_1015), UniProt Q0AY75, EC 1.3.1.98
  UDP-N-acetyl-alpha-D-muramate + NADP(+) = UDP-N-acetyl-3-O-(1-carboxyvinyl)-alpha-D-glucosamine + NADPH + H(+) [RHEA:12248]
  Cofactors: FAD
  Location: Cytoplasm
  Evidence for the pathway: by sequence model
Member: UDP-N-acetylmuramate--L-alanine ligase, gene murC (Swol_0827), UniProt Q0AYQ7, EC 6.3.2.8
  UDP-N-acetyl-alpha-D-muramate + L-alanine + ATP = UDP-N-acetyl-alpha-D-muramoyl-L-alanine + ADP + phosphate + H(+) [RHEA:23372]
  Location: Cytoplasm
  Function: Cell wall formation.
  Evidence for the pathway: by sequence model
Member: UDP-N-acetylmuramoyl-L-alanyl-D-glutamate--2,6-diaminopimelate ligase, gene murE (Swol_0821), UniProt Q0AYR3, EC 6.3.2.13
  UDP-N-acetyl-alpha-D-muramoyl-L-alanyl-D-glutamate + meso-2,6-diaminopimelate + ATP = UDP-N-acetyl-alpha-D-muramoyl-L-alanyl-gamma-D-glutamyl-meso-2,6-diaminopimelate + ADP + phosphate + H(+) [RHEA:23676]
  Cofactors: Mg(2+)
  Location: Cytoplasm
  Evidence for the pathway: by sequence model
Member: UDP-N-acetylglucosamine--N-acetylmuramyl-(pentapeptide) pyrophosphoryl-undecaprenol N-acetylglucosamine transferase, gene murG (Swol_0826), UniProt Q0AYQ8, EC 2.4.1.227
  di-trans,octa-cis-undecaprenyl diphospho-N-acetyl-alpha-D-muramoyl-L-alanyl-D-glutamyl-meso-2,6-diaminopimeloyl-D-alanyl-D-alanine + UDP-N-acetyl-alpha-D-glucosamine = di-trans,octa-cis-undecaprenyl diphospho-[N-acetyl-alpha-D-glucosaminyl-(1->4)]-N-acetyl-alpha-D-muramoyl-L-alanyl-D-glutamyl-meso-2,6-diaminopimeloyl-D-alanyl-D-alanine + UDP + H(+) [RHEA:31227]
  Location: Cell membrane; Peripheral membrane protein; Cytoplasmic side
  Evidence for the pathway: by sequence model

Pathway: peptidoglycan biosynthesis (cell wall biogenesis) in Syntrophomonas wolfei subsp. wolfei (strain DSM 2245B / Goettingen).
